The ATP-binding Cassette (ABC) Superfamily (TC 3.A.1) (part 7 of 20)
============================================================

Transporter Classification Database family. Class 3: Primary Active Transporters; subclass 3.A: P-P-bond-hydrolysis-driven transporters. Superfamily: AAA-ATPase Superfamily. 1075 transport systems.

3.A.1.12.15  Putative osmoprotectant (glycine/betaine/choline) uptake transporter, YehWXYZ. Induced by osmotic stress and growth into the stationary phase; under RpoS (σS) control (Ibanez-Ruiz et al. 2000; Checroun and Gutierrez 2004). YehZ is also called OsmF.
Example: 3.A.1.13: The Vitamin B12 Uptake Transporter (B12T) Family (Similar to 3.A.1.14) [Bacteria, Proteobacteria, YehWXYZ of E. coli YehW (M) 243 aas YehX (C) 308 aas YehY (M) 385 aas YehZ or OsmF (R) 305 aas]
Substrates: choline, glycine betaine, glycine
Proteins: yehW (P33359) - Glycine betaine uptake system permease protein YehW - Escherichia coli (strain K12) - 6 TMS - Cell inner membrane / Multi-pass membrane protein; yehX (P33360) - Glycine betaine uptake system ATP-binding protein YehX - Escherichia coli (strain K12); yehY (P33361) - Glycine betaine uptake system permease protein YehY - Escherichia coli (strain K12) - 10 TMS; yehZ (P33362) - Glycine betaine-binding protein YehZ - Escherichia coli (strain K12) - 1 TMS
Structures: 4WEP

3.A.1.12.16  Glycine betaine/carnitine/choline/proline transporter, OpuABC. It is not a dominant proline transporter which in S. aureus are, however, PutP and ProT (Lehman et al. 2023). The sequence of OpuB, the membrane component of the system, is not included here. The 3-d structure of OpuC (or a part of it) has been solved (5IIP_A-D). .
Example: 3.A.1.13: The Vitamin B12 Uptake Transporter (B12T) Family (Similar to 3.A.1.14) [Bacteria, Terrabacteria group, OpuABC of Staphylococcus aureus]
Substrates: choline, carnitinium, glycine betaine, L-proline
Proteins: WP_228645112.1 - glycine betaine ABC transporter substrate-binding protein - Staphylococcus aureus - 1 TMS; 5IIP_A - A Chain A, Glycine betaine/carnitine/choline ABC transporter%2C ATP-binding protein%2C putative - Staphylococcus aureus

3.A.1.12.17  OpuFB of 505 aas with 6 or 7 N-terminal TMSs in a 3 + 3 or 4 TMS arrangement. It is an osmoprotectant ABC transporter/substrate-binding subunit OpuFB. The B. subtilis ortholog a compatible solute ABC transporter with a substrate-binding protein fused to the transmembrane domain (Teichmann et al. 2018). There are five transport systems (OpuA, OpuB, OpuC, OpuD, and OpuE) for compatible solutes in B. subtilis (Teichmann et al. 2018). The new system is called OpuF (OpuFA-OpuFB). OpuF is not present in B. subtilis but is widely distributed in members of the genus Bacillus. OpuF mediates the import of glycine betaine, proline betaine, homobetaine, and the marine osmolyte dimethylsulfoniopropionate (DMSP). It has an aromatic cage, a structural feature commonly present in ligand-binding sites of compatible solute importers (Teichmann et al. 2018).
Example: Bacteria Bacillota OpuFB of Bacillus safensis
Protein: WP_369880148.1 - osmoprotectant update ABC transporter permease/substrate-binding subunit OpuFB - Bacillus safensis - 6 TMS

3.A.1.12.18  Osmoprotectant ABC transporter permease/substrate-binding subunit OpuFB (505 aas, 6 TMSs); The ABC-type ATPase is OpuFA, 318 aas, 0 TMSs). In OpuFB, the permease domain with 6 TMSs is N-terminal while the C-terminal hydrophilic half of the protein is the substrate binding domain.
Example: Bacteria Bacillati, Bacillota OpuFB/OpuFA of Bacillus infantis 3.A.1.13: The Vitamin B12 Uptake Transporter (B12T) Family (Similar to 3.A.1.14)
Substrates: osmolyte
Proteins: WP_411233366.1 - osmoprotectant update ABC transporter permease/substrate-binding subunit OpuFB - Bacillus infantis - 6 TMS; WP_332273826.1 - osmoprotectant update ABC transporter ATP-binding subunit OpuFA - Bacillus infantis - 1 TMS

3.A.1.12.19  Ergothioheine uptake transporter (ABC-type), EgtUV, of 553 and 213 aas, respectively. While the first has 7 N-terminal TMSs and a binding protein domain C-terminally, EgtV is the ATPase subunit. The system transports human dietary antioxidants and 2-thioimidazole-containing low molecular weight thiol ergothioneine (Legg et al. 2025). OseR, a bacterial redox sensor, regulates ergothioneine uptake via a Cys thiol switch, enhancing oxidative stress resistance and virulence (Zhu et al. 2025).
Example: Ergothioheine uptake transporter EgtUV, of Helicobacter pylori [None, Pseudomonadati, Campylobacterota]
Substrates: ergothioneine
Proteins: egtV (B5Z7I4) - Ergothioneine transport ATP-binding protein EgtV - Helicobacter pylori (strain DSM 105292 / G27) - Cell inner membrane / Peripheral membrane protein; egtU (B5Z7I3) - Ergothioneine transport permease/ergothioneine binding protein EgtU - Helicobacter pylori (strain DSM 105292 / G27) - 7 TMS - Cell inner membrane / Multi-pass membrane protein

3.A.1.12.20  Thiol-containing reducing agent transporter, EgtUBC of two proteins, the transmembrane protein of 506 aas and 7 TMSs with a fused external C-terminal binding protein domain, and an ATPase of 242 aas. Ergothioneine (EGT) is a natural betaine amino acid found in various foods, particularly mushrooms (Wen et al. 2025). A review of the antioxidant ergothioneine has appeared, focusing on its biosynthesis pathways, production, function and food applications (Zhang et al. 2025). The intact bacterial ergothioneine transporter EgtUhas been expressed and purified (Edmonds et al. 2025). Ergothioneine (EGT) decreased ROS production and promoted the expression of antioxidative enzymes to maintain redox homeostasis in sensory hair cells (Zhao et al. 2025).
Example: 3.A.1.13: The Vitamin B12 Uptake Transporter (B12T) Family (Similar to 3.A.1.14) [None, Bacillati, Bacillota, EgtUBC of Streptococcus pheumoniae]
Substrates: ergothioneine
Protein: A0A0H2ZQB9.1 - EGTUB_STRP2 RecName: Full=Ergothioneine transporter EgtUBC - Streptococcus pneumoniae D39 - 6 TMS

Subfamily 3.A.1.13: The Vitamin B12 Uptake Transporter (B12T) Family (Similar to 3.A.1.14)

3.A.1.13.1  Vitamin B12 porter. The 3-D structure of BtuCDF has been solved to 2.6Å (Hvorup et al., 2007).ProteobacteriaBtuCDF of E. coli BtuC (M) BtuD (C) BtuF (R)
Substrates: cyanocob(III)alamin
Proteins: btuC (P06609) - Vitamin B12 import system permease protein BtuC - Escherichia coli (strain K12) - 9 TMS - Cell inner membrane / Multi-pass membrane protein; btuD (P06611) - Vitamin B12 import ATP-binding protein BtuD - Escherichia coli (strain K12) - Cell inner membrane / Peripheral membrane protein; btuF (Q8ZRP7) - Vitamin B12-binding protein - Salmonella typhimurium (strain LT2 / SGSC1412 / ATCC 700720) - 1 TMS - Periplasm
Structures: 1L7V, 2QI9, 4DBL, 4FI3, 4R9U
PMIDs: 3528129, 2671656, 9097039, 9278503, 16738553, 11790740, 15919996, 12004122, 10464235, 11677609
Pfam: PF01032, PF00005, PF01497

3.A.1.13.2  Putative cobalamin (vitamin B12) uptake porter, BtuFCD (Rodionova et al. 2015).
Example: 3.A.1.14: The Iron Chelate Uptake Transporter (FeCT) Family (Similar to 3.A.1.13 and 3.A.1.15) [Bacteria, Chloroflexi, BtuFCD of Chloroflexus aurantiacus BtuF (R; 1 TMS) BtuC (M; 9 TMSs) BtuD (C; 0 TMSs)]
Substrates: cobalamin
Proteins: A9WCZ4 - Periplasmic binding protein - Chloroflexus aurantiacus (strain ATCC 29366 / DSM 635 / J-10-fl) - 1 TMS; A9WCZ6 - Transport system permease protein - Chloroflexus aurantiacus (strain ATCC 29366 / DSM 635 / J-10-fl) - 9 TMS; A9WCZ7 - ABC transporter related - Chloroflexus aurantiacus (strain ATCC 29366 / DSM 635 / J-10-fl)

Subfamily 3.A.1.14: The Iron Chelate Uptake Transporter (FeCT) Family (Similar to 3.A.1.13 and 3.A.1.15)

3.A.1.14.1  Iron (Fe3+) or ferric-dicitrate porter (Braun and Herrmann, 2007)ProteobacteriaFecBCDE of E. coli FecB (R) FecC (M) FecD (M) FecE (C)
Substrates: Fe(III)-complexed siderophore
Proteins: fecB (P15028) - Fe(3+) dicitrate-binding periplasmic protein FecB - Escherichia coli (strain K12) - 1 TMS - Periplasm; fecD (P15029) - Fe(3+) dicitrate transport system permease protein FecD - Escherichia coli (strain K12) - 10 TMS - Cell inner membrane / Multi-pass membrane protein; fecC (P15030) - Fe(3+) dicitrate transport system permease protein FecC - Escherichia coli (strain K12) - 9 TMS - Cell inner membrane / Multi-pass membrane protein; fecE (P15031) - Fe(3+) dicitrate transport ATP-binding protein FecE - Escherichia coli (strain K12)
PMIDs: 2651410, 7610040, 9278503, 16738553, 15919996
Pfam: PF01497, PF01032, PF00005

3.A.1.14.2  Iron (Fe3+)-enterobactin porterProteobacteriaFepBCDG of E. coli FepB (R) FepC (C) FepD (M) FepG (M)
Substrates: ferrienterobactin(3-)
Proteins: fepD (P23876) - Ferric enterobactin transport system permease protein FepD - Escherichia coli (strain K12) - 10 TMS - Cell inner membrane / Multi-pass membrane protein; fepG (P23877) - Ferric enterobactin transport system permease protein FepG - Escherichia coli (strain K12) - 9 TMS - Cell inner membrane / Multi-pass membrane protein; fepC (P23878) - Ferric enterobactin transport ATP-binding protein FepC - Escherichia coli (strain K12) - Cell inner membrane / Peripheral membrane protein; C8U2V6 - Ferric enterobactin (Enterochelin) binding protein FepB - Escherichia coli O103:H2 (strain 12009 / EHEC) - 1 TMS
PMIDs: 1838574, 9278503, 16738553, 1787794, 15919996, 19815525
Pfam: PF00005, PF01032, PF01497

3.A.1.14.3  Iron (Fe3+)-hydroxamate (ferrichrome, coprogen, aerobactin, ferrioxamine B, schizakinen, rhodotorulic acid) porter, albomycin porterProteobacteriaFhuBCD of E. coli FhuB (M-M; 20 TMSs; 10+10) FhuC (C) FhuD (R)
Substrates: iron(III) hydroxamate, elaiophylin
Proteins: fhuB (P06972) - Iron(3+)-hydroxamate import system permease protein FhuB - Escherichia coli (strain K12) - 20 TMS - Cell inner membrane / Multi-pass membrane protein; fhuC (P07821) - Iron(3+)-hydroxamate import ATP-binding protein FhuC - Escherichia coli (strain K12) - Cell inner membrane / Peripheral membrane protein; fhuD (P07822) - Iron(3+)-hydroxamate-binding protein FhuD - Escherichia coli (strain K12) - 1 TMS - Periplasm
Structures: 1EFD, 1ESZ, 1K2V, 1K7S
PMIDs: 3020380, 8202364, 9278503, 16738553, 2823072, 1551849, 15919996, 3301821, 7651325, 17218314, 10742172, 11805094
Pfam: PF01032, PF00005, PF01497

3.A.1.14.4  Iron-chrysobactine porterProteobacteriaCbrABCD of Erwinia chrysanthemi CbrA (R) CbrB (M) CbrC (M) CbrD (C)
Substrates: chrysobactin
Proteins: cbrA (Q47084) - Achromobactin-binding periplasmic protein - Dickeya dadantii (strain 3937) (Erwinia chrysanthemi (strain 3937)) - 1 TMS - Periplasm; cbrB (Q47085) - Achromobactin transport system permease protein CbrB - Dickeya dadantii (strain 3937) (Erwinia chrysanthemi (strain 3937)) - 9 TMS - Cell inner membrane / Multi-pass membrane protein; cbrC (Q47086) - Achromobactin transport system permease protein CbrC - Dickeya dadantii (strain 3937) (Erwinia chrysanthemi (strain 3937)) - 10 TMS - Cell inner membrane / Multi-pass membrane protein; cbrD (Q47087) - Achromobactin transport ATP-binding protein CbrD - Dickeya dadantii (strain 3937) (Erwinia chrysanthemi (strain 3937)) - Cell inner membrane / Peripheral membrane protein
PMIDs: 8596459
Pfam: PF01497, PF01032, PF00005

3.A.1.14.5  Heme (hemin) uptake porterProteobacteriaHmuTUV of Yersinia pestis HmuT (R) HmuU (M) HmuV (C)
Substrates: ferroheme b
Proteins: hmuT (Q56991) - Hemin-binding periplasmic protein HmuT - Yersinia pestis - Periplasm; hmuU (Q56992) - Hemin transport system permease protein HmuU - Yersinia pestis - 9 TMS - Cell inner membrane / Multi-pass membrane protein; hmuV (Q56993) - Hemin import ATP-binding protein HmuV - Yersinia pestis - Cell inner membrane / Peripheral membrane protein
Structures: 3MD9, 4G1U
PMIDs: 9026634, 11586360, 12142430, 15368893, 10417152
Pfam: PF01497, PF01032, PF00005

3.A.1.14.6  The iron-vibriobactin/enterobactin uptake porterProteobacteriaViuPDGC of Vibrio cholerae ViuP (R) ViuD (M) ViuG (M) ViuC (C)
Substrates: ferrienterobactin(3-)
Proteins: Q9RCF3 - ViuC - Vibrio cholerae; Q9RCF4 - ViuG aka VC0778 - Vibrio cholerae - 10 TMS - Cell inner membrane / Peripheral membrane protein; Q9RCF5 - ViuD aka VC0777 - Vibrio cholerae; Q9RCF6 - ViuP aka VC0776 - Vibrio cholerae - 1 TMS - Cell inner membrane / Peripheral membrane protein
Structures: 3R5S, 3R5T
PMIDs: 9371453, 10601218, 10952301
Pfam: PF00005, PF01032, PF01497

3.A.1.14.7  Iron (Fe3+)-hydroxamate porter (transports Fe3+-ferrichrome and Fe3+-ferrioxamine B with FhuD1, and these compounds plus aerobactin and coprogen with FhuD2).FirmicutesFhuBCD1D2 of Staphylococcus aureus FhuB (M) FhuC (C) FhuD1 (R) FhuD2 (R)
Substrates: iron(III) hydroxamate
Proteins: Q93PN3 - FhuD1 - Staphylococcus aureus - 2 TMS - Membrane / Multi-pass membrane protein; Q99RY8 - FhuD2 - Staphylococcus aureus - Membrane / Multi-pass membrane protein; Q9X664 - FhuB - Staphylococcus aureus - 9 TMS - Membrane / Multi-pass membrane protein; Q9X665 - FhuC aka FhuA - Staphylococcus aureus
PMIDs: 10746769, 10913070, 11489851, 11418146
Pfam: PF01032, PF00005, PF01497

3.A.1.14.8  The iron-vibrioferrin uptake porter (Tanabe et al., 2003) ProteobacteriaPvuBCDE of Vibrio parahaemolyticus PvuB (R) (BAC16540) PvuC (M) (BAC16541) PvuD (M) (BAC16542) PvuE (C) (BAC16543)
Substrates: iron(III) vibrioferrin
Proteins: Q8GRB0 - PvuE - Vibrio parahaemolyticus - Membrane / Multi-pass membrane protein; Q8GRB1 - PvuD - Vibrio parahaemolyticus - 9 TMS - Membrane / Multi-pass membrane protein; Q8GRB2 - PvuC - Vibrio parahaemolyticus - 9 TMS - Membrane / Multi-pass membrane protein; Q8GRB3 - PvuB - Vibrio parahaemolyticus - 1 TMS - Membrane / Multi-pass membrane protein
PMIDs: 14617658
Pfam: PF01497, PF01032, PF00005

3.A.1.14.9  The Corrinoid porter, BtuCDE (Woodson et al., 2005)ArchaeaBtuCDE of Halobacterium sp. strain NRC-1 BtuC (M) (AAG19698) BtuD (C) (NP_444218) BtuE (R) (AAG19697)
Substrates: corrinoid
Proteins: btuD (Q9HQ18) - Cobalamin import ATP-binding protein BtuD - Halobacterium salinarum (strain ATCC 700922 / JCM 11081 / NRC-1) (Halobacterium halobium) - Cell inner membrane / Multi-pass membrane protein; btuC (Q9HQ19) - Cobalamin import system permease protein BtuC - Halobacterium salinarum (strain ATCC 700922 / JCM 11081 / NRC-1) (Halobacterium halobium) - 11 TMS - Cell inner membrane / Multi-pass membrane protein; btuF (Q9HQ20) - Cobalamin-binding protein - Halobacterium salinarum (strain ATCC 700922 / JCM 11081 / NRC-1) (Halobacterium halobium) - 2 TMS - Cell inner membrane / Multi-pass membrane protein
PMIDs: 11016950
Pfam: PF01032, PF00005, PF01497

3.A.1.14.10  The heme porter, Shp/HtsABC (Shp) is a cell surface heme binding protein that transfers the heme directly to HstA (Nygaard et al., 2006). The crystal structure of the heme binding domain of Shp has been solved (Aranda et al., 2007). HtsABC, along with the FhuC ATPase, is required for the uptake of staphyloferrin A (Beasley et al. 2009).
Example: Shp/HtsABC of Streptococcus pyogenes Shp (R1) (291 aas; AB179309) HtsA (R2) (294 aas; AB179210) HtsB (M) (340 aas; Q99YA3) HtsC (C) (278 aas; Q99YA4) [Bacteria]
Substrates: ferroheme b
Proteins: Q1J548 - Putative uncharacterized protein shp - Streptococcus pyogenes serotype M4 (strain MGAS10750) - 2 TMS; Q99YA2 - Putative ABC transporter aka SiaA - Streptococcus pyogenes serotype M1; Q99YA3 - Ferrichrome transport system permease protein - Streptococcus pyogenes serotype M1 - 9 TMS; Q99YA4 - Putative ABC transporter aka SiaC - Streptococcus pyogenes serotype M1
PMIDs: 11296296, 16088826, 16636287
Pfam: PF01497, PF00005, PF11545, PF01032

3.A.1.14.11  The putative metal-chelate-type ABC transporter HI1470(C)/HI1471(M) (3D structure known at 2.4 Å resolution; Pinkett et al., 2007)BacteriaHI1470/HI1471 of Haemophilus influenzae HI1470 (C) (Q57399) HI1471 (M; 10 or 12 TMSs) (Q57130)
Substrates: molybdate, tungstate
Proteins: molC (Q57399) - Molybdate import ATP-binding protein MolC - Haemophilus influenzae (strain ATCC 51907 / DSM 11121 / KW20 / Rd); molB (Q57130) - Molybdate import system permease protein MolB - Haemophilus influenzae (strain ATCC 51907 / DSM 11121 / KW20 / Rd) - 8 TMS - Cell inner membrane / Multi-pass membrane protein; E3GUW2 - Probable ABC transporter, periplasmic-binding protein - Haemophilus influenzae (strain R2846 / 12) - 1 TMS
Structures: 2NQ2

3.A.1.14.12  Desferrioxamine B uptake porter, DesABC (Barona-Gomez et al., 2006)BacteriaDesABC of Streptomyces coelicolor DesA (R) (CAB76300) DesB (M-M; 18 TMSs; 9+9 TMSs) (CAB76299) DesC (C) (CAB76301)
Substrates: desferrioxamine B
Proteins: Q9L177 - DesC - Streptomyces coelicolor - Basal cell membrane; Q9L178 - DesA - Streptomyces coelicolor - Basal cell membrane; Q9L179 - DesB - Streptomyces coelicolor - 20 TMS - Basal cell membrane
PMIDs: 12000953
Pfam: PF01497, PF01032, PF00005

3.A.1.14.13  Coelichelin uptake porter, CchCDEF (Barona-Gomez et al., 2006)BacteriaCchCDEF of Streptomyces coelicolor CchC (M) (CAB53327) CchD (M) (CAB53326) CchE (C) (CAB53325) CchF (R) (CAB53324)
Substrates: coelichelin
Proteins: Q9RK09 - CchC - Streptomyces coelicolor - 9 TMS - Basal cell membrane; Q9RK10 - CchD - Streptomyces coelicolor - 9 TMS - Basal cell membrane; Q9RK11 - CchE - Streptomyces coelicolor - 1 TMS - Basal cell membrane; Q9RK12 - CchF - Streptomyces coelicolor - 1 TMS - Basal cell membrane
PMIDs: 12000953
Pfam: PF01032, PF00005, PF01497

3.A.1.14.14  The Fe3+ uptake porter; SiuABD (Montañez et al., 2005)
Example: SiuABD of Streptococcus pyogenes SiuA (C) Spy0386 SiuD (R) Spy0385 SiuB (M) Spy0384 [Bacteria]
Substrates: iron(3+)
Proteins: Q9A197 - Putative ferrichrome ABC transporter aka SiuA aka Spy0386 - Streptococcus pyogenes; Q9A198 - Ferrichrome ABC transporter aka SiuD aka Spy0385 - Streptococcus pyogenes serotype M1 - Cell membrane / Multi-pass membrane protein; Q9A199 - Putative ferrichrome ABC transporter aka SiuB aka Spy0384 - Streptococcus pyogenes serotype M1 - 7 TMS - Cell membrane / Multi-pass membrane protein; Q06A41 - FtsD - Streptococcus pyogenes - 9 TMS
PMIDs: 11296296, 16088826
Pfam: PF00005, PF01497, PF01032

3.A.1.14.15  The Fe3+ uptake porter, SiaABC (Montañez et al., 2005)
Example: SiaABC of Streptococcus pyogenes SiaA (R) Spy1795 SiaB (M) Spy1794 SiaC (C) Spy1793 [Bacteria]
Substrates: corynebactin
Proteins: feuA (P40409) - Iron-uptake system-binding protein - Bacillus subtilis (strain 168) - Cell membrane / Lipid-anchor; feuB (P40410) - Iron-uptake system permease protein FeuB - Bacillus subtilis (strain 168) - 9 TMS - Cell membrane / Multi-pass membrane protein; feuC (P40411) - Iron-uptake system permease protein FeuC - Bacillus subtilis (strain 168) - 9 TMS - Cell membrane / Multi-pass membrane protein
Structures: 2PHZ, 2WHY, 2WI8, 2XUZ, 2XV1
PMIDs: 8011666, 9274029, 9384377, 16672620, 19383706
Pfam: PF01497, PF01032

3.A.1.14.16  Uptake transporter for the catecholic trilactone (2, 3-dihydroxybenzoate-glycine-threonine)3 siderophore bacillibactin (for ferric iron scavenging), FeuABC (Gaballa and Helmann, 2007; Miethke et al., 2006).
Example: FeuABC of Bacillus subtilis FeuA (R) (P40409) FeuB (M) (P40410) FeuC (M) (P40411) [Bacteria]
Substrates: ferroheme b
Proteins: A8GDS6 - HemV - Serratia proteamaculans (strain 568) - Membrane / Single-pass type I membrane protein; A8GDS7 - HemU - Serratia proteamaculans (strain 568) - 9 TMS - Membrane / Single-pass type I membrane protein; A8GDS8 - HemT - Serratia proteamaculans (strain 568) - Membrane / Single-pass type I membrane protein
Pfam: PF00005, PF01032, PF01497

3.A.1.14.17  The heme-specific uptake porter, HemTUV (Létoffé et al., 2008).
Example: HemTUV of Serratia proteamaculans HemT (R) - (A8GDS8) HemU (M) - (A8GDS7) HemV (C) - (A8GDS6) [Bacteria]
Substrates: ferroheme b
Proteins: Q5HGV2 - IsdD - Staphylococcus aureus (strain COL) - 2 TMS; isdF (Q7A651) - Probable heme-iron transport system permease protein IsdF - Staphylococcus aureus (strain N315) - 9 TMS - Cell membrane / Multi-pass membrane protein; isdE (Q7A652) - High-affinity heme uptake system protein IsdE - Staphylococcus aureus (strain N315) - 1 TMS - Cell membrane / Lipid-anchor
Structures: 2Q8P, 2Q8Q
PMIDs: 15774886, 11418146, 17666394
Pfam: PF01497, PF01032

3.A.1.14.18  Heme acquisition ABC uptake transporter, IsdDEF (Liu et al., 2008)FirmicutesIsdDEF of Staphylococcus aureus IsdD (?) (358aas, 2TMSs) (Q5HGV2) IsdE (R) (295aas, 1TMS) (Q7A652) IsdF (M) (273aas; 8TMSs) (Q7A651)
Substrates: ferroheme b
Proteins: Q32AX9 - Putative periplasmic binding protein - Shigella dysenteriae serotype 1 (strain Sd197) - 2 TMS - Membrane / Multi-pass membrane protein; Q32AY2 - Putative permease of iron compound ABC transport system - Staphylococcus aureus; hmuV (Q32AY3) - Hemin import ATP-binding protein HmuV - Shigella dysenteriae serotype 1 (strain Sd197) - Cell inner membrane / Peripheral membrane protein
PMIDs: 16275786
Pfam: PF01497, PF01032, PF00005

3.A.1.14.19  The heme uptake porter, ShuTUV (Burkhard and Wilks, 2008).BacteriaShuTUV of Shigella dysenteriae ShuT(R) (Q32AX9) ShuU(M) (Q32AY2) ShuV(C) (Q32AY3)
Substrates: ferroheme b
Proteins: hmuV (Q93SS1) - Hemin import ATP-binding protein HmuV - Plesiomonas shigelloides (Aeromonas shigelloides) - Cell inner membrane / Peripheral membrane protein; Q93SS2 - HugC - Plesiomonas shigelloides - 9 TMS - Cell membrane / Multi-pass membrane protein; Q93SS3 - HugB - Plesiomonas shigelloides
PMIDs: 11292789
Pfam: PF01497, PF01032, PF00005

3.A.1.14.20  Heme uptake porter, HugBCD (Villarreal et al., 2008); also called HmuTUV.
Example: HugBCD of Plesiomonas shigelloides HugB (R) (Q93SS3) HugC (M) (Q93SS2) HugD (C) (Q93SS1) [Bacteria]
Substrates: ferroheme b
Proteins: CXD86_RS18120 (Q7VSQ6) - Putative hemin binding protein - bordetella pertussis - 1 TMS - Cell outer membrane; Q7W024 - Putative hemin permease - Plesiomonas shigelloides; hmuV (Q7W025) - Hemin import ATP-binding protein HmuV - Bordetella pertussis (strain Tohama I / ATCC BAA-589 / NCTC 13251)
PMIDs: 12910271
Pfam: PF01497, PF01032, PF00005

3.A.1.14.21  Heme-iron (hemin) utilization transporter BhuTUV ( Brickman et al., 2006; Vanderpool and Armstrong, 2004).
Example: BhuTUV of Bordetella pertussis BhuT (R) (Q7VSQ6) BhuU (M) (Q7W024) BhuV (C) (Q7W025) [Gram-negative bacteria]
Substrates: ferroheme b
Proteins: phuT (Q9HV90) - Heme-transport protein, PhuT - Pseudomonas aeruginosa; O68878 - ABC-type permease - Pseudomonas aeruginosa - 7 TMS; hmuV (O68877) - Hemin import ATP-binding protein HmuV - Pseudomonas aeruginosa (strain ATCC 15692 / DSM 22644 / CIP 104116 / JCM 14847 / LMG 12228 / 1C / PRS 101 / PAO1) - Cell inner membrane / Peripheral membrane protein
PMIDs: 10984043, 8633080
Pfam: PF01497, PF01032, PF00005

3.A.1.14.22  The putative ferric iron-desferrioxamine E uptake porter, DesEFGH. The DesE binding receptor has been characterized (Barona-Gómez et al. 2006). The remaining three (desFGH) genes cluster together without a gene encoding a receptor (R). They are believed to function with DesE based on sequence similarity and phylogenetic analyses (Getsin et al., 2013).
Example: DesEFGH of Streptomyces coelicolor DesE (Sco2780) (R) (349 aas; 1 TMS) (Q9L074) DesF (Sco1785) (C) (301 aas; 0 TMSs) (Q9S215) DesG (Sco1786) (M) (375 aas; 9 TMSs) (Q9S214) DesH (Sco1787) (M) (345 aas; 9 TMSs) (Q9S213) [Bacteria, Actinobacteria]
Substrates: desferrioxamine B mesylate
Proteins: Q9L074 - Putative secreted protein - Streptomyces coelicolor (strain ATCC BAA-471 / A3(2) / M145) - 1 TMS; Q9S215 - Putative iron-siderophore uptake system ATP-binding component - Streptomyces coelicolor (strain ATCC BAA-471 / A3(2) / M145); Q9S214 - Putative iron-siderophore uptake system transmembrane component - Streptomyces coelicolor (strain ATCC BAA-471 / A3(2) / M145) - 9 TMS; Q9S213 - Putative iron-siderophore uptake system transmembrane component - Streptomyces coelicolor (strain ATCC BAA-471 / A3(2) / M145) - 9 TMS
Structures: 2X4L, 6ENK

3.A.1.14.23  Two components of a vitamin B12 (cobalamin) uptake porter, BtuCD. BtuAB must exist but have not been identified (Deutschbauer et al. 2011).
Example: BtuCD of Shewanella oneidensistu BtuC (M) of 380 aas BtuD (C) of 314 aas [Bacteria, Proteobacteria]
Substrates: cyanocob(III)alamin, cobalamin
Proteins: Q8EI19 - ABC-type cobalamin uptake system permease component BtuC - Shewanella oneidensis (strain MR-1) - 9 TMS; Q8EI20 - ABC-type cobalamin uptake system ATPase component BtuD - Shewanella oneidensis (strain MR-1)

3.A.1.14.24  FecB1CDE iron siderophore uptake transporter. Transports iron chelated dihydroxamate xenosiderophores, either ferric schizokinen (FeSK) or a ferric siderophore of the filamentous cyanobacterium Anabaena variabilis ATCC 29413 (a schizokinen derivative, SAV), as the sole source of iron in a TonB-dependent manner (Obando S et al. 2018). The gene schT encodes the TonB-dependent outer membrane transporter (TC# 1.B.14.9.6).
Example: FecB1CDE of Synechocystis sp. PCC 6803 FecB1 (R), 315 aas, P72593 FecC (M), 343 aas, 9 TMSs FecD (M), 349 aas, 9 TMSs FecE (C), 268 aa [Bacteria, Cyanobacteria]
Substrates: Fe(III)-complexed hydroxamate siderophore
Proteins: P72593 - Iron(III) dicitrate transport system permease protein FecB - Synechocystis sp. (strain PCC 6803 / Kazusa) - 1 TMS; P72590 - Iron(III) dicitrate transport system permease protein FecC - Synechocystis sp. (strain PCC 6803 / Kazusa) - 9 TMS; P72591 - Iron(III) dicitrate transport system permease protein FecD - Synechocystis sp. (strain PCC 6803 / Kazusa) - 9 TMS; P72592 - Iron(III) dicitrate transport system permease protein FecE - Synechocystis sp. (strain PCC 6803 / Kazusa)

3.A.1.14.25  Heme uptake porter with three subunits (Mandal et al. 2019).
Example: Heme porter of Thermus thermophilus [Bacteria, Deinococcus-Thermus]
Substrates: ferroheme b
Proteins: TTH_RS11090 (Q53VW1) - ABC transporter, ATP-binding protein - Thermus thermophilus (strain HB8 / ATCC 27634 / DSM 579); TTH_RS11095 (Q53VW0) - Hemin ABC transporter, permease protein - Thermus thermophilus (strain HB8 / ATCC 27634 / DSM 579) - 9 TMS; TTH_RS11100 (Q53VV9) - Hemin ABC transporter, periplasmic hemin-binding protein - Thermus thermophilus (strain HB8 / ATCC 27634 / DSM 579) - 1 TMS

3.A.1.14.26  Cyanocobalamin uptake porter with 3 components, R, M and C (Mandal et al. 2019).
Example: Cyanocobalamin porter of Thermus thermophilus [Bacteria, Deinococcus-Thermus]
Substrates: cyanocob(III)alamin
Proteins: TTH_RS03875 (Q5SKA2) - Iron ABC transporter, substrate-binding protein - Thermus thermophilus (strain HB8 / ATCC 27634 / DSM 579) - 1 TMS; TTH_RS03880 (Q5SKA1) - Iron ABC transporter, permease protein - Thermus thermophilus (strain HB8 / ATCC 27634 / DSM 579) - 9 TMS; TTH_RS03885 (Q5SKA0) - Iron ABC transporter, ATP-binding protein - Thermus thermophilus (strain HB8 / ATCC 27634 / DSM 579)

3.A.1.14.27  Heme transporter with three components, HmuU (M), HmuV (C) and HmuT (R). Chemo-mechanical coupling in the transport cycle has been proposed with outward open, inward open and occluded states (Tamura et al. 2019).
Example: HmuUVT of Burkholderia cenocepacia (Burkholderia cepaci) HmuU, B4EKB4 (M) HmuV, B4EKB5 (C) HmuT, B4EKB3 (R) [Bacteria, Proteobacteria]
Proteins: B4EKB3 - Putative hemin transport system, substrate-binding protein - Burkholderia cenocepacia (strain ATCC BAA-245 / DSM 16553 / LMG 16656 / NCTC 13227 / J2315 / CF5610) - 1 TMS; B4EKB5 - Hemin import ATP-binding protein HmuV - Burkholderia cenocepacia (strain ATCC BAA-245 / DSM 16553 / LMG 16656 / NCTC 13227 / J2315 / CF5610); B4EKB4 - Putative hemin ABC transport system, membrane protein - Burkholderia cenocepacia (strain ATCC BAA-245 / DSM 16553 / LMG 16656 / NCTC 13227 / J2315 / CF5610) - 9 TMS
Structures: 5B58, 5GIZ, 5Y89, 5Y8A, 5B57

3.A.1.14.28  Iron-siderophore (staphylobactin, made by S. aureus) uptake system, SirABCD (A = periplasmic receptor (R); B and C = membrane proteins with 9 or 10 TMSs (M), and D (IsdC) is likely to be the periplasmic auxiliary protein with 2 TMSs, N- and C-terminal (Dale et al. 2004). This last protein is also given the TC# 9.A.39.1.2 as a member of its own family. The ATPase subunit is not known, but it could be the protein with genbank acc# WP_001080807.1.
Example: 3.A.1.15: The Manganese/Zinc/Iron Chelate Uptake Transporter (MZT) Family (Similar to 3.A.1.12, 3.A.1.14 and 3.A.1.16) [Bacteria, Firmicutes, SirABCD of Staphylococcus aureus]
Proteins: O87491 - Iron (Fe3+) ABC superfamily ATP binding cassette transporter, binding protein - Staphylococcus aureus - 1 TMS; O87492 - Iron ABC transporter permease - Staphylococcus aureus - 9 TMS; O87493 - Iron ABC transporter permease - Staphylococcus aureus - 10 TMS; isdC (Q8KQR1) - Iron-regulated surface determinant protein C - Staphylococcus aureus (strain NCTC 8325 / PS 47) - 2 TMS - Secreted / Peptidoglycan-anchor
Structures: 2O6P
PMIDs: 11952908, 11830639, 15240116, 15718231, 18194816, 17287214
Pfam: PF05031

Subfamily 3.A.1.15: The Manganese/Zinc/Iron Chelate Uptake Transporter (MZT) Family (Similar to 3.A.1.12, 3.A.1.14 and 3.A.1.16)

3.A.1.15.1  Manganese (Mn2+) porterCyanobacteriaMntABC of Synechocystis 6803 MntA (C) MntB (M) MntC (R)
Substrates: manganese(2+)
Proteins: Q55280 - MntC aka SLL1598 - Synechocystis sp - 1 TMS; mntA (Q55281) - Manganese transport system ATP-binding protein MntA - Synechocystis sp. (strain ATCC 27184 / PCC 6803 / Kazusa); mntB (Q55282) - Manganese transport system membrane protein MntB - Synechocystis sp. (strain ATCC 27184 / PCC 6803 / Kazusa) - 9 TMS - Cell membrane / Multi-pass membrane protein
PMIDs: 7743991, 8905231, 10348875
Pfam: PF00005, PF00950, PF01297

3.A.1.15.2  Manganese (Mn2+) and zinc (Zn2+) porterFirmicutesScaABC of Streptococcus gordonii ScaA (R) ScaB (M) ScaC (C)
Substrates: manganese(2+), zinc(2+)
Proteins: scaC (P42360) - Manganese import ATP-binding protein ScaC - Streptococcus gordonii; scaB (P42361) - Manganese import system permease protein ScaB - Streptococcus gordonii - 7 TMS - Cell membrane / Multi-pass membrane protein; scaA (P42364) - Manganese ABC transporter substrate-binding lipoprotein scaA - Streptococcus gordonii - 1 TMS - Cell membrane / Lipid-anchor
PMIDs: 7927711
Pfam: PF01297, PF00950, PF00005

3.A.1.15.3  Zinc (Zn2+) porterFirmicutesAdcABC of Streptococcus pneumoniae AdcA (R) AdcB (M) AdcC (C)
Substrates: zinc(2+)
Proteins: adcA (O05703) - Zinc-binding lipoprotein AdcA - Streptococcus pneumoniae serotype 4 (strain ATCC BAA-334 / TIGR4) - 1 TMS - Cell membrane / Lipid-anchor; AT689_RS03030 (O33704) - AdcB aka SP2170 - Streptococcus pneumoniae - 7 TMS - Membrane / Multi-pass membrane protein; adcC (P0A2U6) - Zinc transport system ATP-binding protein AdcC - Streptococcus pneumoniae serotype 4 (strain ATCC BAA-334 / TIGR4) - Membrane / Multi-pass membrane protein; Q8DQ09 - Lipoprotein - Streptococcus pneumoniae (strain ATCC BAA-255 / R6) - 1 TMS
Structures: 3CX3
PMIDs: 11463916, 9765793, 9379902
Pfam: PF01297, PF09223, PF00950, PF00005

3.A.1.15.4  Iron and manganese porterProteobacteriaYfeABCD of Yersinia pestis YfeA (R) YfeB (C) YfeC (M) YfeD (M)
Substrates: iron(2+), manganese(2+)
Proteins: yfeA (Q56952) - Iron-binding protein YfeA - Yersinia pestis - 1 TMS - Periplasm; yfeB (Q56953) - Chelated iron transport system membrane protein YfeB - Yersinia pestis; yfeC (Q56954) - Chelated iron transport system membrane protein YfeC - Yersinia pestis - 8 TMS - Cell inner membrane / Multi-pass membrane protein; yfeD (Q56955) - Chelated iron transport system membrane protein YfeD - Yersinia pestis - 8 TMS - Cell inner membrane / Multi-pass membrane protein
Structures: 5UXS, 5UXU, 5UY0, 5UY4, 5UY5, 5UYA, 5UYB, 5UYC, 5UYD, 5UYE, 5UYF, 5UYG, 5UYH, 5UYV, 5UYW, 6Q1C, 6Q1D
PMIDs: 9495751, 11586360, 12142430, 15368893
Pfam: PF01297, PF00005, PF00950

3.A.1.15.5  Zinc (Zn2+) porter (required for Zn2+ homeostasis and virulence of Salmonella enterica; Ammendola et al., 2007).ProteobacteriaZnuABC (YebLMI) of E. coli ZnuA (R) ZnuC (C) ZnuB (M)
Substrates: zinc(2+)
Proteins: znuC (P0A9X1) - Zinc import ATP-binding protein ZnuC - Escherichia coli (strain K12) - Cell inner membrane / Peripheral membrane protein; znuA (P39172) - High-affinity zinc uptake system protein ZnuA - Escherichia coli (strain K12) - 1 TMS - Periplasm; znuB (P39832) - High-affinity zinc uptake system membrane protein ZnuB - Escherichia coli (strain K12) - 7 TMS - Cell inner membrane / Multi-pass membrane protein
Structures: 2OGW, 2OSV, 2PRS, 2PS0, 2PS3, 2PS9
PMIDs: 9097040, 9278503, 16738553, 9298646, 9600841, 9680209, 16159766, 2842314, 7984428, 15919996
Pfam: PF01297, PF00005, PF00950

3.A.1.15.6  Iron (Fe2+)/Zinc (Zn2+)/Copper (Cu2+) porterFirmicutesMtsABC of Streptococcus pyogenes MtsA (R) MtsB (C) MtsC (M)
Substrates: copper(2+), iron(2+), zinc(2+)
Proteins: mtsA (P0A4G4) - Iron ABC transporter substrate-binding lipoprotein MtsA - Streptococcus pyogenes serotype M1 - 1 TMS - Cell membrane / Lipid-anchor; Q9RNI8 - MtsC aka SPY0456 - Streptococcus pyogenes - 7 TMS - Membrane / Multi-pass membrane protein; DQM35_RS07135 (Q9RNI9) - MtsB aka SPY0454 aka SPYM3_0319 aka SPS1538 - Streptococcus pyogenes - Membrane / Multi-pass membrane protein
Structures: 3HH8
PMIDs: 10564500, 11296296, 16088826
Pfam: PF01297, PF00950, PF00005

3.A.1.15.7  Manganese (Mn2+) (Km=0.1 μM) and iron (Fe2+) (5 μM) porter (inhibited by Cd2+ > Co2+ > Ni2+, Cu2+) (most similar to YfeABCD of Yersinia pestis (TC #3.A.1.15.4))ProteobacteriaSitABCD of Salmonella typhimurium SitA (R) SitB (C) SitC (M) SitD (M)
Substrates: iron(2+), manganese(2+)
Proteins: Q9XCR9 - SitD aka STM2864 - Salmonella typhimurium - 8 TMS - Membrane / Multi-pass membrane protein; Q9XCS0 - SitC aka STM2863 - Salmonella typhimurium - 9 TMS - Membrane / Multi-pass membrane protein; Q9XCS1 - SitB aka STM2862 - Salmonella typhimurium - Cell inner membrane / Multi-pass membrane protein; Q9XCS2 - SitA aka T2763 aka STM2861 aka STY2983 - Salmonella typhimurium AND Salmonella typhi - 1 TMS - Cell inner membrane / Multi-pass membrane protein
PMIDs: 12644504, 11677608, 10085045, 11677609
Pfam: PF01297, PF00005, PF00950

3.A.1.15.8  Manganese (Mn2+), zinc (Zn2+) and possibly iron (Fe2+) porter (Hazlett et al., 2003)SpirochaetesTroABCD of Treponema pallidum TroA (R) P96116 TroB (C) P96117 TroC (M) P96118 TroC (M) P96119
Substrates: iron(2+), manganese(2+), zinc(2+)
Proteins: troA (P96116) - Zinc-binding protein TroA - Treponema pallidum (strain DSM 117211 / Nichols) - 1 TMS - Periplasm; troB (P96117) - Zinc transport system ATP-binding protein TroB - Treponema pallidum (strain DSM 117211 / Nichols) - 1 TMS; troC (P96118) - Zinc transport system membrane protein TroC - Treponema pallidum (strain DSM 117211 / Nichols) - 7 TMS - Cell membrane / Multi-pass membrane protein; troD (P96119) - Zinc transport system membrane protein TroD - Treponema pallidum (strain DSM 117211 / Nichols) - 9 TMS - Cell membrane / Multi-pass membrane protein
Structures: 1K0F, 1TOA
PMIDs: 7768866, 9332349, 9665876, 10400603, 10404217
Pfam: PF01297, PF00005, PF00950

3.A.1.15.9  Manganese (Mn2+) and Iron (Fe2+) porter, SitABCD (Davies and Walker, 2007)BacteriaSit ABCD of Sinorhizobium meliloti SitA (R) - (Q92LL5) SitB (M) - (Q92LL4) SitC (C) - (Q92LL3) SitD (M) - (Q92LL2)
Substrates: iron(2+), manganese(2+)
Proteins: V7S97_RS08325 (Q92LL2) - PUTATIVE IRON TRANSPORT SYSTEM MEMBRANE ABC TRANSPORTER PROTEIN aka SitD - Rhizobium meliloti (Sinorhizobium meliloti) - 8 TMS - Membrane / Multi-pass membrane protein; Q92LL3 - PUTATIVE IRON TRANSPORT SYSTEM MEMBRANE ABC TRANSPORTER PROTEIN aka SitC - Rhizobium meliloti (Sinorhizobium meliloti) - 8 TMS - Membrane / Multi-pass membrane protein; V7S97_RS08315 (Q92LL4) - PUTATIVE IRON TRANSPORT ATP-BINDING ABC TRANSPORTER PROTEIN aka SitB - Rhizobium meliloti (Sinorhizobium meliloti); V7S97_RS08310 (Q92LL5) - PUTATIVE IRON-BINDING PERIPLASMIC ABC TRANSPORTER PROTEIN aka SitA - Rhizobium meliloti (Sinorhizobium meliloti) - 1 TMS
PMIDs: 11481430
Pfam: PF00950, PF01297, PF00005

3.A.1.15.10  The Mn2+/Zn2+ transporter MntABC (KB of Mn2+ and Zn2+ is 0.1μM which bind with equal affinity to the same site (Lim et al., 2008)BacteriaMntABC of Neisseria meningitidis: MntA (C) (A1IQK5) MntB (M) (A1IQK4) MntC (R) (Q5FA63)
Substrates: manganese(2+), zinc(2+)
Proteins: A1IQK4 - MntB (M) - Neisseria meningitidis serogroup A - 9 TMS - Membrane / Multi-pass membrane protein; A1IQK5 - MntA (C) - Neisseria meningitidis serogroup A. - Golgi apparatus membrane / Multi-pass membrane protein; Q5FA63 - MntC (R) - Neisseria gonorrhoeae (strain ATCC 700825 / FA 1090) - 1 TMS
PMIDs: 10761919
Pfam: PF01297, PF00005, PF00950

3.A.1.15.11  The zinc uptake porter, YcdHI-YceA (Gaballa et al., 2002). Firmicutes
Example: YcdHI-YceA of Bacillus subtilis AdcA (YcdH) (R) (O34966) AdcC (YcdI) (C) (O34946) AdcB (YceA) (M) (O34610)
Substrates: zinc(2+)
Proteins: znuB (O34610) - High-affinity zinc uptake system membrane protein ZnuB - Bacillus subtilis (strain 168) - 8 TMS - Cell membrane / Multi-pass membrane protein; znuC (O34946) - High-affinity zinc uptake system ATP-binding protein ZnuC - Bacillus subtilis (strain 168) - Cell membrane / Peripheral membrane protein; znuA (O34966) - High-affinity zinc uptake system protein ZnuA - Bacillus subtilis (strain 168) - 1 TMS - Cell membrane / Lipid-anchor
Structures: 2O1E
PMIDs: 9274031, 9384377, 9811636, 12426338, 14730579
Pfam: PF01297, PF00005, PF00950